Organism: Plasmodium falciparum 3D7
Source: Malaria Parasite Metabolic Pathways (MPMP)

Roles in the map and the genes that fill them:
- glucose-6-phosphate dehydrogenase-6-phosphogluconolactonase (EC 1.1.1.49): PF3D7_1453800
- GrX (EC 1.8.4.2): PF3D7_0306300 (glutaredoxin 1); PF3D7_0606900 (glutaredoxin-like protein)
- TrxR (EC 1.8.1.9): PF3D7_0923800 (thioredoxin reductase)
- Trx-S2: PF3D7_0303600 (plasmoredoxin); PF3D7_0717900 (thioredoxin-like protein); PF3D7_0916100 (thioredoxin 3); PF3D7_0919300 (thioredoxin-like protein 1, putative); PF3D7_0925500 (thioredoxin-like protein 2); PF3D7_1230100 (thioredoxin-like associated protein 1, putative); PF3D7_1330000 (pith domain-containing protein, putative); PF3D7_1345100 (thioredoxin 2); PF3D7_1457200 (thioredoxin 1)

Pathway name: G6PD deficiency and malaria

Category: Morphology and Pathology > Pathology
